Curated chemical-gene interactions, Comparative Toxicogenomics Database
Organism: Mus musculus

The compound binds to protein:
- Ryr2 (PMID 11278295)

Interactions in context:
- [the compound co-treated with Halothane] results in increased expression of BAX mRNA (PMID 32795494)
- [the compound co-treated with Halothane] results in increased expression of BCL2L11 mRNA (PMID 32795494)
- the compound promotes the reaction [Halothane results in increased expression of CXCL2 mRNA] (PMID 32795494)
- the compound promotes the reaction [Halothane results in increased expression of DDIT3 mRNA] (PMID 32795494)
- the compound inhibits the reaction [FASL protein affects the localization of Calcium] (PMID 20200208)
- the compound promotes the reaction [Halothane results in increased expression of FKBP1A mRNA] (PMID 32795494)
- [the compound co-treated with Halothane] results in increased expression of FKBP1B mRNA (PMID 32795494)
- the compound inhibits the reaction [FKBP1B gene mutant form inhibits the reaction [Acetylcholine affects the localization of and affects the abundance of Calcium]] (PMID 17261647)
- the compound promotes the reaction [Halothane results in increased expression of GPT protein] (PMID 32795494)
- [the compound co-treated with Halothane] results in increased expression of HMOX1 mRNA (PMID 32795494)
- the compound promotes the reaction [Halothane results in increased expression of HOMER1 mRNA] (PMID 32795494)
- [the compound co-treated with Halothane] results in increased expression of IL1B mRNA (PMID 32795494)
- the compound promotes the reaction [Halothane results in increased expression of ITGAM mRNA] (PMID 32795494)
- the compound promotes the reaction [Halothane results in increased expression of LY6G mRNA] (PMID 32795494)
- NR4A1 protein inhibits the reaction [the compound inhibits the reaction [Colforsin results in increased expression of STAR protein]] (PMID 23183170)
- the compound inhibits the reaction [Colforsin results in increased expression of NR4A1 mRNA] (PMID 23183170)
- the compound inhibits the reaction [Colforsin results in increased expression of NR4A1 protein] (PMID 23183170)
- the compound promotes the reaction [Mustard Gas results in increased activity of PLAU protein] (PMID 9101041)
- 2,3,6,2',3',6'-hexachlorobiphenyl affects the reaction [the compound binds to RYR1 protein] (PMID 18954145)
- chlorantranilipole promotes the reaction [the compound binds to RYR1 protein] (PMID 30329129)
- flubendiamide promotes the reaction [the compound binds to RYR1 protein] (PMID 30329129)
- decamethrin promotes the reaction [the compound binds to RYR2 protein] (PMID 31166131)
- the compound promotes the reaction [Halothane results in increased expression of S100A8 mRNA] (PMID 32795494)
- the compound promotes the reaction [Halothane results in increased expression of S100A9 mRNA] (PMID 32795494)
- the compound inhibits the reaction [8-Bromo Cyclic Adenosine Monophosphate results in increased expression of STAR mRNA] (PMID 23183170)
- the compound inhibits the reaction [Colforsin results in increased expression of STAR mRNA] (PMID 23183170)
- the compound inhibits the reaction [Colforsin results in increased expression of STAR protein] (PMID 23183170)
- the compound promotes the reaction [Halothane results in increased expression of TNF mRNA] (PMID 32795494)
- the compound promotes the reaction [Halothane results in increased expression of VCAM1 mRNA] (PMID 32795494)

Effects on cell and tissue processes:
- the compound affects calcium-mediated signaling, in Testis, Arteries, Muscle, Smooth, Vascular (PMID 22331418)
- the compound inhibits the reaction [Nicotine affects calcium-mediated signaling], in Vas Deferens (PMID 11566509)
- the compound affects the reaction [Adenosine Triphosphate affects cellular calcium ion homeostasis], in Muscle Fibers, Skeletal, Cell Line (PMID 34453993)
- the compound affects the reaction [Caffeine affects cellular calcium ion homeostasis], in Muscle Fibers, Skeletal, Cell Line (PMID 34453993)
- the compound affects the reaction [[sodium arsenite results in increased abundance of arsenite] which affects cellular calcium ion homeostasis], in Muscle Fibers, Skeletal, Cell Line (PMID 34453993)
- the compound affects the reaction [[sodium arsenite results in increased abundance of arsenite] which affects cellular calcium ion homeostasis], in Myoblasts, Cell Line (PMID 34453993)
- the compound inhibits the reaction [[arsenite affects cellular calcium ion homeostasis] which results in increased abundance of Calcium], in Myoblasts, Cytosol (PMID 35964836)
- the compound inhibits the reaction [[arsenite affects cellular calcium ion homeostasis] which results in increased abundance of Calcium], in Myoblasts, Mitochondria (PMID 35964836)
- the compound inhibits the reaction [[arsenite affects cellular calcium ion homeostasis] which results in increased abundance of Calcium], in Myoblasts, Cell Line (PMID 37659621)
- the compound inhibits the reaction [[[arsenite co-treated with Caffeine] affects cellular calcium ion homeostasis] which results in increased abundance of Calcium], in Myoblasts, Cytosol (PMID 35964836)
- the compound inhibits the reaction [[[arsenite co-treated with Caffeine] affects cellular calcium ion homeostasis] which results in increased abundance of Calcium], in Myoblasts, Mitochondria (PMID 35964836)
- the compound inhibits the reaction [[arsenite co-treated with Caffeine] results in increased DNA catabolic process, endonucleolytic], in Myoblasts, Cell Line, Cell Nucleus (PMID 35964836)
- the compound inhibits the reaction [arsenite results in increased DNA catabolic process, endonucleolytic], in Myoblasts, Cell Line, Cell Nucleus (PMID 35964836)
- [Halothane co-treated with the compound] affects glutathione metabolic process, in Liver (PMID 32795494)
- [[Halothane co-treated with the compound] affects glutathione metabolic process] which results in decreased abundance of Glutathione, in Liver (PMID 32795494)
- [[Halothane co-treated with the compound] affects glutathione metabolic process] which results in increased abundance of Glutathione Disulfide, in Liver (PMID 32795494)
- the compound affects glutathione metabolic process, in Liver (PMID 32795494)
- [the compound affects glutathione metabolic process] which results in increased abundance of Glutathione Disulfide, in Liver (PMID 32795494)
- the compound affects the reaction [Adenosine Triphosphate affects mitochondrial calcium ion homeostasis], in Muscle Fibers, Skeletal, Cell Line, Mitochondria (PMID 34453993)
- the compound affects the reaction [[sodium arsenite results in increased abundance of arsenite] which affects mitochondrial calcium ion homeostasis], in Muscle Fibers, Skeletal, Cell Line, Mitochondria (PMID 34453993)
- the compound promotes the reaction [Halothane results in increased neutrophil migration], in Liver (PMID 32795494)
- the compound inhibits the reaction [[arsenite affects reactive oxygen species metabolic process] which results in increased abundance of Reactive Oxygen Species], in Myoblasts, Mitochondria (PMID 35964836)
- the compound inhibits the reaction [[[arsenite co-treated with Caffeine] affects reactive oxygen species metabolic process] which results in increased abundance of Reactive Oxygen Species], in Myoblasts, Mitochondria (PMID 35964836)
- the compound inhibits the reaction [[[sodium arsenite results in increased abundance of arsenite] which affects reactive oxygen species metabolic process] which results in increased abundance of Reactive Oxygen Species], in Muscle Fibers, Skeletal, Cell Line, Intracellular Space (PMID 34453993)
- the compound inhibits the reaction [[[sodium arsenite results in increased abundance of arsenite] which affects reactive oxygen species metabolic process] which results in increased abundance of Reactive Oxygen Species], in Muscle Fibers, Skeletal, Cell Line, Mitochondria (PMID 34453993)
- the compound inhibits the reaction [4-OH-2',3,3',4',5'-pentachlorobiphenyl results in increased regulation of cytosolic calcium ion concentration], in Neocortex, Neurons, Cells, Cultured (PMID 19924679)
- [the compound co-treated with 4-Aminopyridine] inhibits the reaction [atpenin A5 results in increased vasodilation], in Muscles, Mesenteric Arteries (PMID 18511652)
- the compound inhibits the reaction [Diazoxide results in increased vasodilation], in Muscles, Mesenteric Arteries (PMID 18511652)

Compound: Ryanodine (MeSH D012433)
